MNXR162764: Sulfoquinovosyldiacylglycerol synthase(16:1(9Z)/16:0)

Reaction: 1,2-Diacyl-sn-glycerol(16:1(9Z)/16:0) (MNXM1091520) + UDP-alpha-D-6-sulfoquinovose (MNXM3379) = Sulfoquinovosyl diacylglycerol(16:1(9Z)/16:0) (MNXM1094136) + UDP (MNXM1102128)
Not balanced or not checked.
Compounds:
- 1,2-Diacyl-sn-glycerol(16:1(9Z)/16:0) (MNXM1091520; biggM:12dgr1619Z160)
- UDP-alpha-D-6-sulfoquinovose (MNXM3379; chebi:60009), C15H21N2O19P2S, charge -3, SMILES O=C1C=CN([C@@H]2O[C@H](COP(=O)([O-])OP(=O)([O-])O[C@H]3O[C@H](CS(=O)(=O)[O-])[C@@H](O)[C@H](O)[C@H]3O)[C@@H](O)[C@H]2O)C(=O)N1
- Sulfoquinovosyl diacylglycerol(16:1(9Z)/16:0) (MNXM1094136; biggM:sqdg1619Z160)
- UDP (MNXM1102128; chebi:58223), C9H11N2O12P2, charge -3, SMILES O=C1C=CN([C@@H]2O[C@H](COP(=O)([O-])OP(=O)([O-])[O-])[C@@H](O)[C@H]2O)C(=O)N1

The same reaction in each source database:
- BiGG SQDGS_HDE_PALM (Sulfoquinovosyldiacylglycerol synthase(16:1(9Z)/16:0)): H+ + UDP C9H11N2O12P2 + Sulfoquinovosyl diacylglycerol(16:1(9Z)/16:0) = UDP-6-sulfoquinovose + 1,2-Diacyl-sn-glycerol(16:1(9Z)/16:0)
- BiGG SQDGS_HDE_PALM_h (Sulfoquinovosyldiacylglycerol synthase(16:1(9Z)/16:0)): H+ + UDP C9H11N2O12P2 + Sulfoquinovosyl diacylglycerol(16:1(9Z)/16:0) = UDP-6-sulfoquinovose + 1,2-Diacyl-sn-glycerol(16:1(9Z)/16:0)
